Regulated entity: SON
Type: protein
Organism: Homo sapiens
Identifier: P18583
Protein name: Protein SON

Curated causal relations that act on it:
RBM15 (RNA-binding protein 15) up-regulates SON by binding.
  Evidence (PMID 19786495; Homo sapiens): Here we report that the human nxf1-binding protein rbm15 binds specifically to human dbp5 and facilitates its direct contact with mrna in vivo.